Relations of Homo sapiens RCC2P6 in Comparative Toxicogenomics Database, through Pathway Commons

RCC2P6 is affected by aristolochic acid A [PMID 33212167].